NF-KB Canonical
Organism: Homo sapiens
SIGNOR pathway: SIGNOR-NFKBC

The NF-kB family of transcription factors plays important roles in the immune system. Two signaling pathways lead to the activation of NF-kB, known as the classical (canonical) pathway and the non-canonical (alternative) pathway. The common regulatory step is activation of an IkB kinase (IKK) complex consisting of catalytic kinase subunits (IKKalpha and/or IKKbeta) and the regulatory non-enzymatic scaffold protein NEMO (NF-kB essential modulator also known as IKKgamma). Activation of NF-kB dimers is due to IKK-mediated phosphorylation-induced proteasomal degradation of IkB, enabling the active NF-kB transcription factor subunits to translocate to the nucleus and induce target gene expression. The canonical NF-kB pathway is induced by several signals including antigens, TLR ligands and cytokines such as TNF. It uses a wide variety of signaling adaptors to engage and activate the IKKbeta subunit of the IKK complex. IKKbeta phosphorylation of classical IkB proteins bound to NF-kB dimers such as p50-p65 results in ubiquitination (Ub) of IkB and proteasome-induced degradation.

Causal relations, from stimulus to outcome:
TNF (Tumor necrosis factor) [extracellular] up-regulates the activity of TNFRSF1A [receptor] by binding.
  Evidence (PMID 11502070; Homo sapiens): Binding of tnf to the extracellular domain of tnfrsf1a leads to homotrimerization.
  Evidence (PMID 10634209; Homo sapiens): TNF-induced apoptosis is mediated primarily through the activation of type I receptors
  Evidence (PMID 23070005; Homo sapiens): For TNFR1, the cytokine TNFα binds to the receptor and triggers its trimerization, which leads to the assembly of the receptor complex and initiation of signaling.

FASLG (Tumor necrosis factor ligand superfamily member 6) [extracellular] up-regulates the activity of FAS [receptor] by binding.
  Evidence (PMID 9228058; Homo sapiens, HEK-293 cell, kidney): The death-inducing receptor fas is activated when cross-linked by the type ii membrane protein faslg (fasl)
  Evidence (PMID 14965271; Homo sapiens): Fas (CD95) is activated by its natural ligand FasL

UBE2N (Ubiquitin-conjugating enzyme E2 N) up-regulates the activity of UBE2V1 by binding.
  Evidence (PMID 20551964; Homo sapiens): Ubc13, the partner of rnf8 and rnf168, usually cooperates with an e2-like protein, uev1 (also known as ube2v1) or mms2 (also known as ube2v2), for the synthesis of lys63-linked polyubiquitin chains.

TAX1BP1 (Tax1-binding protein 1) up-regulates the activity of TNFAIP3 by binding.
  Evidence (PMID 10435631; Homo sapiens, T-lymphocyte, leukemia cell): Tx1bp1 appears to be a novel a20-binding protein which mediate the anti-apoptotic activity of a20; tax1bp1 phosphorylation was pivotal for cytokine-dependent interactions among tax1bp1, a20, itch and rnf11 and downregulation of signaling by the transcription factor nf-Kb.

CYLD (Ubiquitin carboxyl-terminal hydrolase CYLD) down-regulates TRAF6 by deubiquitination.
  Evidence (PMID 12917689; Homo sapiens, skin): The nf-kappab activation by cyld is mediated, at least in part, by the deubiquitination and inactivation of tnfr-associated factor 2 (traf2) and, to a lesser extent, traf6.

CYLD down-regulates the activity of TRAF2 by deubiquitination.
  Evidence (PMID 12917691; Homo sapiens): Cyld also interacts directly with tumour-necrosis factor receptor (tnfr)-associated factor 2 (traf2), an adaptor molecule involved in by members of the family of tnf/nerve growth factor receptors. (articolo-abstract)

RNF11 (RING finger protein 11) up-regulates the activity of ITCH by binding.
  Evidence (PMID 19131965; Homo sapiens, breast cancer cell): Rnf11, together with tax1bp1 and itch, is an essential component of an a20 ubiquitin-editing protein complex; rnf11 is required for a20 to interact with and inactivate rip1 to inhibit tnf-mediated nf-_kb activation.

SCF-betaTRCP (complex: SKP1, CUL1, BTRC) up-regulates the activity of NfKb-p65/p50 (complex) [nuclear factor] by ubiquitination.
  Evidence (PMID 11295495; Chlorocebus aethiops): The scf-betatrcp complex is responsible for the ubiquitination of p100 and p105 following their phosphorylation by ikk.

TNFRSF1A (Tumor necrosis factor receptor superfamily member 1A) [receptor] up-regulates the activity of TRADD by binding.
  Evidence (PMID 7758105; Homo sapiens, HEK-293 cell): We have identified a novel 34 kda protein, designated tradd, that specifically interacts with an intracellular domain of tnfr1 tradd interacts with the death domain of tnfrsf1a to initiate distinct signaling cascades for two of the most important biological activities of tnf, nf-kb activation and programmed cell death tradd, a novel protein that specifically interacts with the death domain of tnfr1 and activates signaling pathways for both of these activities when overexpressed.
  Evidence (PMID 11502070; Homo sapiens): The death domain of tnfrsf1a provides a novel molecular interface that interacts specifically with the death domain of tradd.

FAS (Tumor necrosis factor receptor superfamily member 6) [receptor] up-regulates the activity of FADD by binding.
  Evidence (PMID 21959933; Homo sapiens): Aggregation-induced conformational changes in fas lead to the formation of the death-inducing signalling complex (disc) which involves recruitment of the adaptor protein fadd/mort1 through a homotypic interaction of death domains, present in both the intracellular region of fas and the c-terminus of fadd.

TNFAIP3 (Tumor necrosis factor alpha-induced protein 3) down-regulates the activity of TRAF6 by deubiquitination.
  Evidence (PMID 18164316; Homo sapiens): A20 is a deubiquitinating enzyme (dub) for lys63-linked polyubiquitinated signaling mediators such as traf6

TRAF2 (TNF receptor-associated factor 2) up-regulates the activity of RIPK1 by binding.
  Evidence (PMID 21232017; Mus musculus, MEF cell, macrophage): Rip1 is known to directly interact with traf2

UBE2V1 (Ubiquitin-conjugating enzyme E2 variant 1) up-regulates the activity of TRAF6 by binding.
  Evidence (PMID 11057907; Homo sapiens, HEK-293 cell): We find that traf6, a ring domain protein, functions together with ubc13/uev1a to catalyze the synthesis of unique polyubiquitin chains linked through lysine-63 (k63) of ubiquitin

ITCH (E3 ubiquitin-protein ligase Itchy homolog) up-regulates the activity of TNFAIP3 by binding.
  Evidence (PMID 18246070; Homo sapiens, T-lymphocyte, leukemia cell): Here we demonstrate that the regulatory molecule tax1bp1 recruited the e3 ligase itch to a20 via two 'ppxy' motifs. Itch was essential for the termination of tumor necrosis factor receptor signaling by controlling a20-mediated recruitment and inactivation of rip1. (abstract)

TRAF6 (TNF receptor-associated factor 6) up-regulates the activity of TAB2 by binding.
  Evidence (PMID 25290089; Homo sapiens): The irak1/traf6 complex can also activate jnk and p38 signalling through assembly of a catalytically active tab2-tab3-tak1 complex.

TRAF6 up-regulates the activity of MAP3K7 by ubiquitination at Lys34 (NFEEIDYkEIEVEEV).
  Evidence (PMID 18758450; Homo sapiens): Intriguingly, TGF-beta-induced TRAF6-mediated Lys 63-linked polyubiquitylation of TAK1 Lys 34 correlates with TAK1 activation. Our data show that TGF-beta specifically activates TAK1 through interaction of TbetaRI with TRAF6, whereas activation of Smad2 is not dependent on TRAF6.

TRAF6 up-regulates the activity of TAB3 by binding.
  Evidence (PMID 25290089; Homo sapiens): The irak1/traf6 complex can also activate jnk and p38 signalling through assembly of a catalytically active tab2-tab3-tak1 complex.

NfKb-p65/p50 (complex: NFKB1, RELA) [nuclear factor] up-regulates Inflammation (phenotype) (indirect).
  Evidence (PMID 20457564; Homo sapiens): The nuclear factor NF-kappaB pathway has long been considered a prototypical proinflammatory signaling pathway, largely based on the role of NF-kappaB in the expression of proinflammatory genes including cytokines, chemokines, and adhesion molecules.

NfKb-p65/p50 (complex) [nuclear factor] up-regulates Proliferation (phenotype) (indirect).
  Evidence (PMID 11359934; Homo sapiens): The nuclear factor-kappaB (NF-kappaB) family of transcription factors has been shown to regulate proliferation in several cell types.

MAP3K7 (Mitogen-activated protein kinase kinase kinase 7) up-regulates IKK-complex (complex) by phosphorylation.
  Evidence (PMID 11460167; Homo sapiens): Tak1 kinase complex phosphorylates and activates ikk in a manner that depends on traf6 and ubc13-uev1a

MAP3K7 up-regulates the activity of IKK-complex (complex) by phosphorylation.
  Evidence (PMID 21232017; Homo sapiens): Tak1 become activated and then phosphorilates and activates ikk2 whic in turn now phosphorylates ikba, marking it for k48-ubiquitination and proteasomal degradation.

FADD (FAS-associated death domain protein) up-regulates the activity of RIPK1 by binding.
  Evidence (PMID 21525013; Homo sapiens): Rip1 is required for the formation of a rip1/fadd/caspase-8 complex that drives caspase-8 activation, cleavage of bid into tbid, mitochondrial outer membrane permeabilization, full activation of caspase-3 and caspase-dependent apoptosis. Tweak induces assembly of a death-signaling complex containing rip1, fadd, and caspase-8
  Evidence (PMID 22890322; Homo sapiens): Rip1 is required for the formation of a rip1/fadd/caspase-8 complex that drives caspase-8 activation, cleavage of bid into tbid, mitochondrial outer membrane permeabilization, full activation of caspase-3 and caspase-dependent apoptosis. Tweak induces assembly of a death-signaling complex containing rip1, fadd, and caspase-8

RIPK1 (Receptor-interacting serine/threonine-protein kinase 1) up-regulates the activity of TRAF6 by binding.
  Evidence (PMID 20404851; Homo sapiens): Collectively, TRIF forms a multiprotein signaling complex along with TRAF6, TRADD, Pellino-1 and RIP1 for the activation of TAK1, which in turn activates the NF-_B and MAPK pathways.

TRADD (Tumor necrosis factor receptor type 1-associated DEATH domain protein) up-regulates the activity of TRAF2 by binding.
  Evidence (PMID 18621737; Mus musculus, fibrosarcoma cell): The high affinity of the tradd-traf2 interaction is required for efficient suppression of apoptosis upon stimulation of the tumor necrosis factor receptor1 (tnfr1), tnf-receptor-associated death domain (tradd) provides a scaffold for the assembly of complex i at the plasma membrane by binding receptor interacting protein 1 (rip1), tnfreceptor- associated factor 2 ,traf2 these results provide evidence that tradd can serve as an adaptor protein and recruit traf1, traf2, or both to tnfrsf1a. The demonstration that tradd interacts with traf2 and fadd, and can recruit both to tnfrsf1a, suggested that traf2 and fadd may be involved in tnfrsf1a tradd-mediated signaling. That these interactions define two distinct signaling pathways emanating from tradd (figure 9) is supported by the ability of traf2 and fadd to activate nf-kb and induce apoptosis, respectively.
  Evidence (PMID 14585074; Mus musculus): Tradd mediates recruitment of the traf2 adaptor protein
  Evidence (PMID 27383048; Homo sapiens, HEK-293 cell): Upon stimulation with TNFα, TNFR1 recruits TRADD, which provides a scaffold for the assembly of complex I at the plasma membrane by binding with RIP1, TRAF2 and cIAP.

TRADD up-regulates the activity of RIPK1 by binding.
  Evidence (PMID 8612133; Homo sapiens): We show that tradd interacts strongly with rip;rip is a serinethreonine kinase that is recruited by tradd to tnfr1 in a tnf-dependent process.

TRADD up-regulates the activity of FADD by binding.
  Evidence (PMID 18545270; Homo sapiens): Tradd recruits fadd
  Evidence (PMID 8565075; Homo sapiens, HEK-293 cell): The strong interaction between tradd and fadd occurs via their death domains.

TAB3 (TGF-beta-activated kinase 1 and MAP3K7-binding protein 3) up-regulates the activity of MAP3K7 by binding.
  Evidence (PMID 14670075; Homo sapiens): We have identified a new binding partner of the tgfbeta (transforming growth factor-beta)-activated protein kinase (tak1), termed tab.two distinct tak1 complexes are present in cells. One comprises tak1 complexed with tab1 and tab2, and the other tak1 complexed with tab1 and tab3 (tak1-binding protein-3). Both complexes are activated in response to tumour necrosis factor-alpha or interleukin-1.

TAB2 (TGF-beta-activated kinase 1 and MAP3K7-binding protein 2) up-regulates the activity of MAP3K7 by binding.
  Evidence (PMID 8638164; Homo sapiens): The yeast two-hybrid system has now revealed two human proteins, termed tab1 and tab2 (for tak1 binding protein), that interact with tak1. Overproduction of tab1 enhanced activity of the plasminogen activator inhibitor 1 gene promoter, which is regulated by tgf-beta, and increased the kinase activity of tak1. . These results define tab2 as an adaptor linking tak1 and traf6 and as a mediator of tak1 activation in the il-1 signaling pathway . taken together, these results indicate that polyubiquitination of rip1 mediates the independent recruitment of tab2 and nemo, which in turn recruits tak1 and ikk, respectively, to tnf-r1.
  Evidence (PMID 14633987; Homo sapiens): These results suggest that TAB2 and TAB3 function redundantly as mediators of TAK1 activation in IL-1 and TNF signal transduction.
  Evidence (PMID 14670075; Homo sapiens): Our results indicate that two distinct TAK1 complexes are present in cells. One comprises TAK1 complexed with TAB1 and TAB2, and the other TAK1 complexed with TAB1 and TAB3. Both complexes are activated in response to tumour necrosis factor-alpha or interleukin-1 in human epithelial KB cells or bacterial lipopolysaccharide in RAW264.7 macrophages

IKK-complex (complex: IKBKB, CHUK, IKBKG) down-regulates NFKBIA by phosphorylation at Ser32 (LLDDRHDsGLDSMKD), Ser36 (RHDSGLDsMKDEEYE).
  Evidence (PMID 9346241; Homo sapiens): We described the purification of a 900 kda protein kinase complex, the ikb kinase (ikk), that phosphorylates ikbalfa and ikbbeta at the sites that mediate their ubiquitination and degradation
  Evidence (PMID 21232017; Homo sapiens): Tak1 become activated and then phosphorilates and activates ikk2 which in turn now phosphorylates ikba, marking it for k48-ubiquitination and proteasomal degradation

IKK-complex (complex) destabilizes NFKBIA by phosphorylation at Ser36 (RHDSGLDsMKDEEYE).
  Evidence (PMID 9346241; Homo sapiens, HeLa cell): We described the purification of a 900 kda protein kinase complex, the ikb kinase (ikk), that phosphorylates ikbalfa and ikbbeta at the sites that mediate their ubiquitination and degradation

NFKBIA (NF-kappa-B inhibitor alpha) down-regulates the activity of NfKb-p65/p50 (complex) [nuclear factor] by binding.
  Evidence (PMID 1340770; Homo sapiens): Nf-kappa b is an inducible transcription factor comprised of a 50-kd (p50) and a 65-kd (p65) subunit. Induction of nf-kappa b activity, which is a critical event in many signal transduction pathways, involves release from a cytoplasmic inhibitory protein, i kappa b, followed by translocation of the active transcription factor complex into the nucleus. we demonstrate by in vitro and in vivo methods that the recently cloned i kappa b/mad-3 interacts with both the p50 and p65 subunits of nf-kappa b
  Evidence (PMID 9914500; Homo sapiens): In nonstimulated cells, nf-kappab is present in the cytosol where it is complexed to its inhibitor ikappab however, we found that only one of the activities, namely the ikk1/2 complex, exists as a pre-assembled kinase-substrate complex in which the ikks are directly or indirectly associated with several nf-kappab-related and ikappab-related proteins: rela, relb, crel, p100, p105, ikappa balpha, ikappa bbeta and ikappa bepsilon.

Genes: BTRC, CHUK, CUL1, CYLD, FADD, FAS, FASLG, IKBKB, IKBKG, ITCH, MAP3K7, NFKB1, NFKBIA, RELA, RIPK1, RNF11, SKP1, TAB2, TAB3, TAX1BP1, TNF, TNFAIP3, TNFRSF1A, TRADD, TRAF2, TRAF6, UBE2N, UBE2V1